Proteasomal Pup-dependent pathway in Catenulispora acidiphila (strain DSM 44928 / JCM 14897 / NBRC 102108 / NRRL B-24433 / ID139908)

Class: Protein degradation

Member: Proteasome-associated ATPase, gene arc (Caci_2423), UniProt C7PVU9
  Function: ATPase which is responsible for recognizing, binding, unfolding and translocation of pupylated proteins into the bacterial 20S proteasome core particle. May be essential for opening the gate of the 20S proteasome via an interaction with its C-terminus, thereby allowing substrate entry and access to the site of proteolysis. Thus, the C-termini of the proteasomal ATPase may function like a 'key in a lock' to induce gate opening and therefore regulate proteolysis.
  Evidence for the pathway: by sequence model
Member: Pup--protein ligase, gene pafA (Caci_2428), UniProt C7PVV4, EC 6.3.1.19
  ATP + [prokaryotic ubiquitin-like protein]-L-glutamate + [protein]-L-lysine = ADP + phosphate + N(6)-([prokaryotic ubiquitin-like protein]-gamma-L-glutamyl)-[protein]-L-lysine.
  Function: Catalyzes the covalent attachment of the prokaryotic ubiquitin-like protein modifier Pup to the proteasomal substrate proteins, thereby targeting them for proteasomal degradation. This tagging system is termed pupylation. The ligation reaction involves the side-chain carboxylate of the C-terminal glutamate of Pup and the side-chain amino group of a substrate lysine.
  Evidence for the pathway: by sequence model
Member: Proteasome subunit alpha, gene prcA (Caci_2427), UniProt C7PVV3
  Regulation: The formation of the proteasomal ATPase ARC-20S proteasome complex, likely via the docking of the C-termini of ARC into the intersubunit pockets in the alpha-rings, may trigger opening of the gate for substrate entry. Interconversion between the open-gate and close-gate conformations leads to a dynamic regulation of the 20S proteasome proteolysis activity.
  Location: Cytoplasm
  Function: Component of the proteasome core, a large protease complex with broad specificity involved in protein degradation.
  Evidence for the pathway: by sequence model
Member: Proteasome subunit beta, gene prcB (Caci_2426), UniProt C7PVV2, EC 3.4.25.1
  Cleavage of peptide bonds with very broad specificity.
  Regulation: The formation of the proteasomal ATPase ARC-20S proteasome complex, likely via the docking of the C-termini of ARC into the intersubunit pockets in the alpha-rings, may trigger opening of the gate for substrate entry. Interconversion between the open-gate and close-gate conformations leads to a dynamic regulation of the 20S proteasome proteolysis activity.
  Location: Cytoplasm
  Function: Component of the proteasome core, a large protease complex with broad specificity involved in protein degradation.
  Evidence for the pathway: by sequence model
